Interplay between the cGAS–STING signaling pathway and apoptosis
Crosstalk between cGAS–STING signaling and cell death. Ambika M. V. Murthy, et al. Cell Death Differ. 2020 Nov;27(11):2989-3003. PMC7560597, F2

During apoptosis signaling the proapoptotic proteins such as BAK/BAX cause mitochondrial membrane permeabilisation and release of cytochrome c and mitochondrial DNA. Mitochondrial DNA can trigger cGAS–STING–TBK1 pathway to drive IFN-mediated immune responses. Whereas cytosolic cytochrome c drives the assembly of the Apaf1-caspaspe-9 apoptosome that subsequently activate the initiator caspases (e.g. caspase-3 and caspase-7) to mediate apoptosis. Caspase-3 negatively regulates cGAS–STING pathway resulting in cleavage of IRF3 and STING. On the other hand, STING activation causes ER-stress that ultimately results in apoptosis by via BAK/BAX activation and cytochrome c release. Red arrows indicate negative regulation.

Text mining of the figure suggests these Homo sapiens genes: APAF1, BAX, IRF3, CGAS, TBK1
